Aryl hydrocarbon receptor signalling (SBML model, repository bioc/tidysbml)

Publication: PMID 18540824, PMID 18848529, PMID 16972786
Annotated as: Reactome R-HSA-8937144, GO:0006805

The aryl hydrocarbon receptor (AHR) is a ligand-activated transcription factor that belongs to the basic helix-loop-helix/PER-ARNT-SIM family of DNA binding proteins and controls the expression of a diverse set of genes. Two major types of environmental compounds can activate AHR signaling: halogenated aromatic hydrocarbons such as 2,3,7,8-tetrachlorodibenzo-p-dioxin (TCDD) and polycyclic aromatic hydrocarbons (PAH) such as benzo(a)pyrene. Unliganded AHR forms a complex in the cytosol with two copies of 90kD heat shock protein (HSP90AB1), one X-associated protein (AIP), and one p23 molecular chaperone protein (PTGES3). After ligand binding and activation, the AHR complex translocates to the nucleus, disassociates from the chaperone subunits, dimerises with the aryl hydrocarbon receptor nuclear translocator (ARNT) and transactivates target genes via binding to xenobiotic response elements (XREs) in their promoter regions. AHR targets genes of Phase I and Phase II metabolism, such as cytochrome P450 1A1 (CYP1A1), cytochorme P450 1B1 (CYP1B1), NAD(P)H:quinone oxidoreductase I (NQO1) and aldehyde dehydrogenase 3 (ALHD3A1). This is thought to be an organism's response to foreign chemical exposure and normally, foreign chemicals are made less reactive by the induction and therefore increased activity of these enzymes (Beischlag et al. 2008).AHR itself is regulated by the aryl hydrocarbon receptor repressor (AHRR, aka BHLHE77, KIAA1234), an evolutionarily conserved bHLH-PAS protein that inhibits both xenobiotic-induced and constitutively active AHR transcriptional activity in many species. AHRR resides predominantly in the nuclear compartment where it competes with AHR for binding to ARNT. As a result, there is competition between AHR:ARNT and AHRR:ARNT complexes for binding to XREs in target genes and AHRR can repress the transcription activity of AHR (Hahn et al. 2009, Haarmann-Stemmann and Abel 2006).

Compartments: nucleoplasm GO:0005654; cytosol GO:0005829

Species
- 2xHSP90AB1:AIP:PTGES3 [nucleoplasm]: symbol species_8937201; Reactome R-HSA-8937201; Reactome R-MMU-8937201; Reactome R-RNO-8937201; Reactome R-BTA-8937201; Reactome R-SSC-8937201; Reactome R-XTR-8937201; Reactome R-GGA-8937201; Reactome R-DME-8937201. Derived from a Reactome Complex. Here is Reactomes nested structure for this complex: (Q15185, 2xP08238, O00170). Reactome uses a nested structure for complexes, which cannot be fully represented in SBML Level 3 Version 1 core
- TCDD [cytosol]: symbol species_8936852; CHEBI:28119; Reactome R-ALL-8936852. Derived from a Reactome SimpleEntity. This is a small compound
- AHRR [nucleoplasm]: symbol species_8936841; Reactome R-HSA-8936841; Reactome R-MMU-8936841; Reactome R-RNO-8936841; Reactome R-CFA-8936841; Reactome R-SSC-8936841; Reactome R-DRE-8936841; Reactome R-XTR-8936841; Reactome R-GGA-8936841. Derived from a Reactome EntityWithAccessionedSequence. This is a protein
- AHRR:ARNT [nucleoplasm]: symbol species_8936835; Reactome R-HSA-8936835; Reactome R-MMU-8936835; Reactome R-RNO-8936835; Reactome R-CFA-8936835; Reactome R-SSC-8936835; Reactome R-DRE-8936835; Reactome R-XTR-8936835; Reactome R-GGA-8936835. Derived from a Reactome Complex. Here is Reactomes nested structure for this complex: (A9YTQ3, Q9HBZ2, P27540). Reactome uses a nested structure for complexes, which cannot be fully represented in SBML Level 3 Version 1 core
- AHR:TCDD:ARNT [nucleoplasm]: symbol species_8937203; Reactome R-HSA-8937203; CHEBI:28119; Reactome R-MMU-8937203; Reactome R-RNO-8937203; Reactome R-CFA-8937203; Reactome R-BTA-8937203; Reactome R-SSC-8937203; Reactome R-XTR-8937203. Derived from a Reactome Complex. Here is Reactomes nested structure for this complex: (28119, P35869, Q9HBZ2, P27540). Reactome uses a nested structure for complexes, which cannot be fully represented in SBML Level 3 Version 1 core
- ARNT, ARNT2 [nucleoplasm]: symbol species_8936837; Reactome R-HSA-8936837; Reactome R-MMU-8936837; Reactome R-RNO-8936837; Reactome R-CFA-8936837; Reactome R-BTA-8936837; Reactome R-SSC-8936837; Reactome R-DRE-8936838; Reactome R-XTR-8936838. Derived from a Reactome DefinedSet. This is a list of alternative entities, any of which can perform the given function
- AHR:TCDD:2xHSP90AB1:AIP:PTGES3 [nucleoplasm]: symbol species_8937154; Reactome R-HSA-8937154; CHEBI:28119; Reactome R-MMU-8937154; Reactome R-RNO-8937154; Reactome R-CFA-8937154; Reactome R-BTA-8937154; Reactome R-SSC-8937154; Reactome R-DRE-8937154. Derived from a Reactome Complex. Here is Reactomes nested structure for this complex: (28119, P35869, Q15185, 2xP08238, O00170). Reactome uses a nested structure for complexes, which cannot be fully represented in SBML Level 3 Version 1 core
- AHR:TCDD [nucleoplasm]: symbol species_8937150; Reactome R-HSA-8937150; CHEBI:28119; Reactome R-MMU-8937150; Reactome R-RNO-8937150; Reactome R-CFA-8937150; Reactome R-BTA-8937150; Reactome R-SSC-8937150; Reactome R-XTR-8937150. Derived from a Reactome Complex. Here is Reactomes nested structure for this complex: (28119, P35869). Reactome uses a nested structure for complexes, which cannot be fully represented in SBML Level 3 Version 1 core
- AHR:TCDD:2xHSP90AB1:AIP:PTGES3 [cytosol]: symbol species_8936846; Reactome R-HSA-8936846; CHEBI:28119; Reactome R-MMU-8936846; Reactome R-RNO-8936846; Reactome R-CFA-8936846; Reactome R-BTA-8936846; Reactome R-SSC-8936846; Reactome R-DRE-8936846. Derived from a Reactome Complex. Here is Reactomes nested structure for this complex: (28119, P35869, Q15185, 2xP08238, O00170). Reactome uses a nested structure for complexes, which cannot be fully represented in SBML Level 3 Version 1 core
- AHR:2xHSP90AB1:AIP:PTGES3 [cytosol]: symbol species_8936844; Reactome R-HSA-8936844; Reactome R-MMU-8936844; Reactome R-RNO-8936844; Reactome R-CFA-8936844; Reactome R-BTA-8936844; Reactome R-SSC-8936844; Reactome R-DRE-8936844; Reactome R-XTR-8936844. Derived from a Reactome Complex. Here is Reactomes nested structure for this complex: (P35869, Q15185, 2xP08238, O00170). Reactome uses a nested structure for complexes, which cannot be fully represented in SBML Level 3 Version 1 core

Reactions
1. AHR:TCDD:2xHSP90AB1:AIP:PTGES3 dissociates: AHR:TCDD:2xHSP90AB1:AIP:PTGES3 [nucleoplasm] => 2xHSP90AB1:AIP:PTGES3 [nucleoplasm] + AHR:TCDD [nucleoplasm]
   Reactome R-HSA-8937191, PMID 10409767
   After ligand binding and activation, the AHR complex translocates to the nucleus where it disassociates from the chaperone subunits to then dimerise with the aryl hydrocarbon receptor nuclear translocator (ARNT) (Lees and Whitelaw 1999).
2. AHR:TCDD:2xHSP90AB1:AIP:PTGES3 translocates from cytosol to nucleoplasm: AHR:TCDD:2xHSP90AB1:AIP:PTGES3 [cytosol] => AHR:TCDD:2xHSP90AB1:AIP:PTGES3 [nucleoplasm]
   Reactome R-HSA-8937169, PMID 18540824, PMID 11259606
   After ligand binding and activation, the AHR complex translocates to the nucleus by an unknown mechanism (Beischlag et al. 2008) but it has been hypothesised that ligand binding to AHR promoted p23-associated hsp90 complex-mediated interaction of AHR with the nuclear import receptor protein pendulin and subsequent nuclear translocation of the receptor (Kazlauskas et al. 2001).
3. AHR:TCDD binds ARNT: ARNT, ARNT2 [nucleoplasm] + AHR:TCDD [nucleoplasm] => AHR:TCDD:ARNT [nucleoplasm]
   Reactome R-HSA-8937177, PMID 10409767
   Ligand-bound aryl hydrocarbon receptor (AHR:TCDD) disassociates from the chaperone subunits to then dimerise with the aryl hydrocarbon receptor nuclear translocator (ARNT) (Lees and Whitelaw 1999).
4. AHRR binds ARNT: AHRR [nucleoplasm] + ARNT, ARNT2 [nucleoplasm] => AHRR:ARNT [nucleoplasm]
   Reactome R-HSA-8936851, PMID 17980155, PMID 18848529, PMID 18000031
   The aryl hydrocarbon receptor repressor (AHRR) is predominantly localised in the nucleus of cells (Kanno et al. 2007) and can bind AHR nuclear translocator (ARNT). The resultant AHRR:ARNT complex can compete with AHR:ARNT for binding to the xenobiotic response element (XRE) on target genes such CYP1A1 (Evans et al. 2008, Hahn et al. 2009).
5. AHR:2xHSP90:AIP:PTGES3 binds TCDD: TCDD [cytosol] + AHR:2xHSP90AB1:AIP:PTGES3 [cytosol] => AHR:TCDD:2xHSP90AB1:AIP:PTGES3 [cytosol]
   Reactome R-HSA-8936849, PMID 22759865, PMID 11274138, PMID 7961644, PMID 12573486, PMID 18540824, PMID 9447995
   The aryl hydrocarbon receptor (AHR) is a ligand-activated transcription factor that can control the expression of a diverse set of genes. Two major types of environmental compounds can activate AHR signaling: halogenated aromatic hydrocarbons such as 2,3,7,8-tetrachlorodibenzo-p-dioxin (TCDD) and polycyclic aromatic hydrocarbons (PAH) such as benzo(a)pyrene. Unliganded AHR forms a complex in the cytosol with two copies of 90kD heat shock protein (HSP90AB1) (Forsythe et al. 2001), one X-associated protein (AIP) (Meyer et al. 1998), and one p23 molecular chaperone protein (PTGES3) (Nguyen et al. 2012, Beischlag et al. 2008). Here, the binding of TCDD is shown.